An enzyme

[Reaction]
* pentalenolactone D + 2 2-oxoglutarate + 2 O2 = pentalenolactone F + 2 succinate + 2 CO2 + H2O (overall reaction)
* (1a) pentalenolactone D + 2-oxoglutarate + O2 = pentalenolactone E + succinate + CO2 + H2O
* (1b) pentalenolactone E + 2-oxoglutarate + O2 = pentalenolactone F + succinate + CO2

[Reactions in KEGG]
* Pentalenolactone D + 2 2-Oxoglutarate + 2 Oxygen <=> Pentalenolactone F + 2 Succinate + 2 CO2 + H2O (R10145)
* Pentalenolactone D + 2-Oxoglutarate + Oxygen <=> Pentalenolactone E + Succinate + CO2 + H2O (R10143)
* Pentalenolactone E + 2-Oxoglutarate + Oxygen <=> Pentalenolactone F + Succinate + CO2 (R10144)

[Substrates]
* pentalenolactone D; 2-oxoglutarate; O2; pentalenolactone E

[Products]
* pentalenolactone F; succinate; CO2; H2O; pentalenolactone E

[Pathways]
* Biosynthesis of various antibiotics (map00998)
* Metabolic pathways (map01100)
* Biosynthesis of secondary metabolites (map01110)

The enzyme described above: pentalenolactone F synthase
EC 1.14.11.36
Class: Oxidoreductases > Acting on paired donors, with incorporation or reduction of molecular oxygen > With 2-oxoglutarate as one donor, and incorporation of one atom of oxygen into each donor
Systematic name: pentalenolactone-D,2-oxoglutarate:oxygen oxidoreductase
Also called: penD (gene name); pntD (gene name); ptlD (gene name)

[Comment]
* Requires iron(II) and ascorbate. Isolated from the bacteria Streptomyces exfoliatus, Streptomyces arenae and Streptomyces avermitilis. Part of the pentalenolactone biosynthesis pathway.

[Orthologs]
* pentalenolactone F synthase (pntD, penD, K18057)

[History]
* EC 1.14.11.36 created 2012

[References]
* Seo MJ et al. Genome mining in Streptomyces. Elucidation of the role of Baeyer-Villiger monooxygenases and non-heme iron-dependent dehydrogenase/oxygenases in the final steps of the biosynthesis of pentalenolactone and neopentalenolactone. Biochemistry 50:1739-54 (2011) PMID:21250661
